ELF3 (E74 like ETS transcription factor 3)
Homo sapiens, OmniPath curated transcription factor targets

Targets, with the resources that list them (9):
- CLDN7 (claudin 7): ARACNe-GTEx, CollecTRI, DoRothEA, ExTRI, GEREDB, TRRUST; PMID 17060315
- KRT4 (keratin 4): CollecTRI, DoRothEA, ExTRI, SIGNOR, TRRUST; PMID 10773884
- MMP9 (matrix metallopeptidase 9): CollecTRI, DoRothEA, ExTRI, GEREDB, TRRUST; PMID 18302674
- PTGS2 (prostaglandin-endoperoxide synthase 2): CollecTRI, DoRothEA, ExTRI, NTNU.Curated, TRRUST; PMID 15794755
- SPRR1A (small proline rich protein 1A): ARACNe-GTEx, CollecTRI, DoRothEA, TRRUST; PMID 9733767
- SPRR1B (small proline rich protein 1B): CollecTRI, DoRothEA, ExTRI, GEREDB, SIGNOR, TRRUST; PMID 12682075
- SPRR2A (small proline rich protein 2A): ARACNe-GTEx, CollecTRI, DoRothEA, ExTRI, GEREDB, SIGNOR, TRRUST; PMID 10773884, 9234700
- SPRR3 (small proline rich protein 3): CollecTRI, DoRothEA, TRRUST; PMID 9889002
- TIMP3 (TIMP metallopeptidase inhibitor 3): CollecTRI, DoRothEA, ExTRI, TRRUST; PMID 12407165
